5-dimethylamiloride
Homo sapiens, Comparative Toxicogenomics Database, MeSH C039465

5-dimethylamiloride results in decreased phosphorylation of protein:
- MRLC2 (PMID 11078707)
